MNXR205487: reaction in the MetaNetX namespace

Reaction: NADH + 3-Oxononanoyl-CoA = (3R)-hydroxynonanoyl-CoA + 3 H(+) + NAD(+)
Mass and charge balanced.
Compounds:
- NADH (MNXM10; chebi:57945), C21H27N7O14P2, charge -2, SMILES NC(=O)C1=CN([C@@H]2O[C@H](COP(=O)([O-])OP(=O)([O-])OC[C@H]3O[C@@H](N4C=NC5=C4N=CN=C5N)[C@H](O)[C@@H]3O)[C@@H](O)[C@H]2O)C=CC1
- 3-Oxononanoyl-CoA (MNXM1554623; hmdb:HMDB0301537), C30H50N7O18P3S, charge 0, SMILES CCCCCCC(=O)CC(=O)SCCNC(=O)CCNC(=O)C(O)C(C)(C)COP(=O)(O)OP(=O)(O)OCC1OC(N2C=NC3=C(N)N=CN=C32)C(O)C1OP(=O)(O)O
- (3R)-hydroxynonanoyl-CoA (MNXM1101953; metacycM:CPD-15658), C30H48N7O18P3S, charge -4, SMILES CCCCCC[C@@H](O)CC(=O)SCCNC(=O)CCNC(=O)[C@H](O)C(C)(C)COP(=O)([O-])OP(=O)([O-])OC[C@H]1O[C@@H](N2C=NC3=C2N=CN=C3N)[C@H](O)[C@@H]1OP(=O)([O-])[O-]
- H(+) (MNXM1; mnx:PROTON), H, charge 1, SMILES [H+]
- NAD(+) (MNXM8; chebi:57540), C21H26N7O14P2, charge -1, SMILES NC(=O)C1=CC=C[N+]([C@@H]2O[C@H](COP(=O)([O-])OP(=O)([O-])OC[C@H]3O[C@@H](N4C=NC5=C4N=CN=C5N)[C@H](O)[C@@H]3O)[C@@H](O)[C@H]2O)=C1

The same reaction in each source database:
- VMH HMR_3196: Nicotinamide adenine dinucleotide + 3-Hydroxynonanoyl Coenzyme A => h + Nicotinamide adenine dinucleotide - reduced + 3-Oxononanoyl Coenzyme A
